Current and Future Therapies for Hepatitis C Virus Infection
Current and Future Therapies for Hepatitis C Virus Infection. T. Jake Liang, et al. N Engl J Med. ;368(20):1907-1917. PMC3893124, F1

The sequential steps of HCV propagation in a hepatocyte are shown in Panel A. The virus forms complexes with lipoproteins and circulates in the blood. HCV entry factors include scavenger receptor B1 (SCARB1), CD81, claudin 1 (CLDN1), occludin, epidermal growth factor receptor (EGFR), and Niemann-Pick C1-like protein 1 (NPC1L1). Panel B shows the virus-encoded gene products displayed topologically on the endoplasmic reticulum membrane, as well as the major viral and host targets that are the focus of agents in advanced clinical development. Other targets in the HCV life cycle, such as viral proteins p7 and NS4B (Panel B), and host targets, including HCV entry factors, lipid metabolism, and membrane signaling pathway involved in replication (Panel A), are also being targeted for HCV therapeutic development. Inhibitors against some of the entry factors have already been developed for other purposes and are currently being tested as treatment for HCV infection.– The symbols (+) and (−) refer to the positive and negative strand, respectively, of the viral genome. CypA denotes cyclophilin A, E envelope glycoprotein, GAG glycosaminoglycan, LDLR low-density lipoprotein receptor, NI nucleoside analogue inhibitor, NNI non-nucleoside analogue inhibitor, and NS nonstructural protein.

Automatic matches of the figure's words to Homo sapiens gene names (unchecked): CD81, SCARB1, EGFR, LDLR, LZTR1
